Organism: Mus musculus
Source: TRRUST v2
Content: regulatory links found by sentence-based text mining and checked by hand

Activated targets (1):
- Sp3 (trans-acting transcription factor 3): PMID 17670746

Repressed targets (1):
- Rest (RE1-silencing transcription factor): PMID 10734093

Targets, direction not stated (5):
- Smarca4 (SWI/SNF related, matrix associated, actin dependent regulator of chromatin, subfamily a, member 4): PMID 16800816
- Nos2 (nitric oxide synthase 2, inducible): PMID 23824843
- Cebpb (CCAAT/enhancer binding protein beta): PMID 21521687
- Map4 (microtubule-associated protein 4): PMID 10521394
- Star (steroidogenic acute regulatory protein): PMID 16109738

Transcription factor: Sin3a (SIN3 transcription regulator family member A)
